Relations of Homo sapiens KCNA3 in PhosphoSitePlus, through Pathway Commons

KCNA3 has its phosphorylation controlled by NTRK2 [PMID 11812778, 19166614, 26655221]; SRC [PMID 11812778, 19166614, 26655221].